Ligand: N-desmethylclozapine
Type: synthetic organic

Targets:
1. M1 receptor [CHRM1] (allosteric modulator, positive; pIC50 7.3; human; PMID 14595031)
2. M1 receptor [Chrm1] (allosteric modulator, positive; pIC50 6.8; rat; PMID 16959945)